SahR regulon
Agrobacterium tumefaciens str. C58 (Cereon), RegPrecise 3

Biological process: Methionine metabolism
Effector: S-adenosylhomocysteine
Regulator family: ArsR
Regulator locus tag: Atu2124
Regulog: SahR - Rhizobiales
Regulator type: Transcription factor
Regulation mode: repressor
Size: 5 genes in 4 operons
Method: comparative genomics reconstruction; positions are relative to the first gene's start codon

Regulated operons:
Operon ahcY
  Site: ACATAAAGACTTCTTTATAT at -111 (score 6.1)
  ahcY (Atu0029): Adenosylhomocysteinase (EC 3.3.1.1)
Operon metK
  Site: ACATAAAGATATATTTATGT at -91 (score 6.4)
  metK (Atu0362): S-adenosylmethionine synthetase (EC 2.5.1.6)
Operon metH
  Site: ACATAAACATATCTTTATGT at -66 (score 6.8)
  metH (Atu2155): 5-methyltetrahydrofolate--homocysteine methyltransferase (EC 2.1.1.13)
Operon sahR-metF
  Site: ACATAAAGATATCTTTATAT at -47 (score 7.1)
  sahR (Atu2124): Transcriptional regulator of methionine metabolism, ArsR family
  metF (Atu2123): 5,10-methylenetetrahydrofolate reductase (EC 1.5.1.20)
